methylmercuric chloride (part 5 of 5)
Homo sapiens, Comparative Toxicogenomics Database, MeSH C004925

- [NOG protein co-treated with methylmercuric chloride co-treated with dorsomorphin co-treated with 4-(5-benzo(1,3)dioxol-5-yl-4-pyridin-2-yl-1H-imidazol-2-yl)benzamide] results in increased expression of TNC mRNA (PMID 27188386)
- [NOG protein co-treated with methylmercuric chloride co-treated with dorsomorphin co-treated with 4-(5-benzo(1,3)dioxol-5-yl-4-pyridin-2-yl-1H-imidazol-2-yl)benzamide] results in increased expression of TNFRSF21 mRNA (PMID 27188386)
- [NOG protein co-treated with methylmercuric chloride co-treated with dorsomorphin co-treated with 4-(5-benzo(1,3)dioxol-5-yl-4-pyridin-2-yl-1H-imidazol-2-yl)benzamide] results in increased expression of TNKS2 mRNA (PMID 27188386)
- [NOG protein co-treated with methylmercuric chloride co-treated with dorsomorphin co-treated with 4-(5-benzo(1,3)dioxol-5-yl-4-pyridin-2-yl-1H-imidazol-2-yl)benzamide] results in increased expression of TNRC18 mRNA (PMID 27188386)
- [NOG protein co-treated with methylmercuric chloride co-treated with dorsomorphin co-treated with 4-(5-benzo(1,3)dioxol-5-yl-4-pyridin-2-yl-1H-imidazol-2-yl)benzamide] results in increased expression of TPM4 mRNA (PMID 27188386)
- [NOG protein co-treated with methylmercuric chloride co-treated with dorsomorphin co-treated with 4-(5-benzo(1,3)dioxol-5-yl-4-pyridin-2-yl-1H-imidazol-2-yl)benzamide] results in increased expression of TRIM22 mRNA (PMID 27188386)
- [NOG protein co-treated with methylmercuric chloride co-treated with dorsomorphin co-treated with 4-(5-benzo(1,3)dioxol-5-yl-4-pyridin-2-yl-1H-imidazol-2-yl)benzamide] results in increased expression of TRIM8 mRNA (PMID 27188386)
- [NOG protein co-treated with methylmercuric chloride co-treated with dorsomorphin co-treated with 4-(5-benzo(1,3)dioxol-5-yl-4-pyridin-2-yl-1H-imidazol-2-yl)benzamide] results in increased expression of TTC7B mRNA (PMID 27188386)
- [NOG protein co-treated with methylmercuric chloride co-treated with dorsomorphin co-treated with 4-(5-benzo(1,3)dioxol-5-yl-4-pyridin-2-yl-1H-imidazol-2-yl)benzamide] results in increased expression of TUBB2A mRNA (PMID 27188386)
- [NOG protein co-treated with methylmercuric chloride co-treated with dorsomorphin co-treated with 4-(5-benzo(1,3)dioxol-5-yl-4-pyridin-2-yl-1H-imidazol-2-yl)benzamide] results in increased expression of UBE2H mRNA (PMID 27188386)
- [NOG protein co-treated with methylmercuric chloride co-treated with dorsomorphin co-treated with 4-(5-benzo(1,3)dioxol-5-yl-4-pyridin-2-yl-1H-imidazol-2-yl)benzamide] results in increased expression of UBQLN1 mRNA (PMID 27188386)
- [NOG protein co-treated with methylmercuric chloride co-treated with dorsomorphin co-treated with 4-(5-benzo(1,3)dioxol-5-yl-4-pyridin-2-yl-1H-imidazol-2-yl)benzamide] results in increased expression of UCHL1 mRNA (PMID 27188386)
- [NOG protein co-treated with methylmercuric chloride co-treated with dorsomorphin co-treated with 4-(5-benzo(1,3)dioxol-5-yl-4-pyridin-2-yl-1H-imidazol-2-yl)benzamide] results in increased expression of UCHL5 mRNA (PMID 27188386)
- [NOG protein co-treated with methylmercuric chloride co-treated with dorsomorphin co-treated with 4-(5-benzo(1,3)dioxol-5-yl-4-pyridin-2-yl-1H-imidazol-2-yl)benzamide] results in increased expression of UNC5B mRNA (PMID 27188386)
- [NOG protein co-treated with methylmercuric chloride co-treated with dorsomorphin co-treated with 4-(5-benzo(1,3)dioxol-5-yl-4-pyridin-2-yl-1H-imidazol-2-yl)benzamide] results in increased expression of VEGFA mRNA (PMID 27188386)
- [NOG protein co-treated with methylmercuric chloride co-treated with dorsomorphin co-treated with 4-(5-benzo(1,3)dioxol-5-yl-4-pyridin-2-yl-1H-imidazol-2-yl)benzamide] results in increased expression of WASF2 mRNA (PMID 27188386)
- [NOG protein co-treated with methylmercuric chloride co-treated with dorsomorphin co-treated with 4-(5-benzo(1,3)dioxol-5-yl-4-pyridin-2-yl-1H-imidazol-2-yl)benzamide] results in increased expression of WASL mRNA (PMID 27188386)
- [NOG protein co-treated with methylmercuric chloride co-treated with dorsomorphin co-treated with 4-(5-benzo(1,3)dioxol-5-yl-4-pyridin-2-yl-1H-imidazol-2-yl)benzamide] results in increased expression of WEE1 mRNA (PMID 27188386)
- [NOG protein co-treated with methylmercuric chloride co-treated with dorsomorphin co-treated with 4-(5-benzo(1,3)dioxol-5-yl-4-pyridin-2-yl-1H-imidazol-2-yl)benzamide] results in increased expression of WNK1 mRNA (PMID 27188386)
- [NOG protein co-treated with methylmercuric chloride co-treated with dorsomorphin co-treated with 4-(5-benzo(1,3)dioxol-5-yl-4-pyridin-2-yl-1H-imidazol-2-yl)benzamide] results in increased expression of WWC3 mRNA (PMID 27188386)
- [NOG protein co-treated with methylmercuric chloride co-treated with dorsomorphin co-treated with 4-(5-benzo(1,3)dioxol-5-yl-4-pyridin-2-yl-1H-imidazol-2-yl)benzamide] results in increased expression of YBEY mRNA (PMID 27188386)
- [NOG protein co-treated with methylmercuric chloride co-treated with dorsomorphin co-treated with 4-(5-benzo(1,3)dioxol-5-yl-4-pyridin-2-yl-1H-imidazol-2-yl)benzamide] results in increased expression of YBX3 mRNA (PMID 27188386)
- [NOG protein co-treated with methylmercuric chloride co-treated with dorsomorphin co-treated with 4-(5-benzo(1,3)dioxol-5-yl-4-pyridin-2-yl-1H-imidazol-2-yl)benzamide] results in increased expression of ZFAND5 mRNA (PMID 27188386)
- [NOG protein co-treated with methylmercuric chloride co-treated with dorsomorphin co-treated with 4-(5-benzo(1,3)dioxol-5-yl-4-pyridin-2-yl-1H-imidazol-2-yl)benzamide] results in increased expression of ZHX2 mRNA (PMID 27188386)
- [NOG protein co-treated with methylmercuric chloride co-treated with dorsomorphin co-treated with 4-(5-benzo(1,3)dioxol-5-yl-4-pyridin-2-yl-1H-imidazol-2-yl)benzamide] results in increased expression of ZMAT3 mRNA (PMID 27188386)
- [NOG protein co-treated with methylmercuric chloride co-treated with dorsomorphin co-treated with 4-(5-benzo(1,3)dioxol-5-yl-4-pyridin-2-yl-1H-imidazol-2-yl)benzamide] results in increased expression of ZMIZ1 mRNA (PMID 27188386)
- [NOG protein co-treated with methylmercuric chloride co-treated with dorsomorphin co-treated with 4-(5-benzo(1,3)dioxol-5-yl-4-pyridin-2-yl-1H-imidazol-2-yl)benzamide] results in increased expression of ZNF423 mRNA (PMID 27188386)
- OSM protein affects the susceptibility to methylmercuric chloride (PMID 31878059)
- PARG protein results in decreased susceptibility to methylmercuric chloride (PMID 24118919)
- 9-(tetrahydro-2-furyl)-adenine inhibits the reaction [methylmercuric chloride results in increased expression of PTGS2 protein] (PMID 28958600)
- SB 203580 inhibits the reaction [methylmercuric chloride results in increased expression of PTGS2 protein] (PMID 28958600)
- Acetylcysteine inhibits the reaction [methylmercuric chloride results in decreased activity of SLC22A4 protein] (PMID 25490951)
- Cysteine inhibits the reaction [methylmercuric chloride results in decreased activity of SLC22A4 protein] (PMID 25490951)
- Dithioerythritol inhibits the reaction [methylmercuric chloride results in decreased activity of SLC22A4 protein] (PMID 25490951)
- methylmercuric chloride binds to and results in decreased activity of SLC22A4 protein (PMID 25490951)
- Acetylcysteine inhibits the reaction [methylmercuric chloride results in decreased activity of SLC25A20 protein] (PMID 25849418)
- Dithioerythritol inhibits the reaction [methylmercuric chloride results in decreased activity of SLC25A20 protein] (PMID 25849418)
- Glutathione inhibits the reaction [methylmercuric chloride results in decreased activity of SLC25A20 protein] (PMID 25849418)
- SLC7A11 gene SNP affects the susceptibility to methylmercuric chloride (PMID 25622337)
- SOD1 protein mutant form results in increased susceptibility to methylmercuric chloride (PMID 38065418)
- methylmercuric chloride inhibits the reaction [Sodium Selenite results in increased expression of TXNRD1 protein] (PMID 24816296)

Effects on cell and tissue processes:
- methylmercuric chloride results in increased activation of cysteine-type endopeptidase activity, in Cerebral Cortex, Neural Stem Cells, Cells, Cultured (PMID 25841707)
- methylmercuric chloride results in increased apoptotic process, in Embryonic Stem Cells (PMID 34328791)
- methylmercuric chloride affects ATP metabolic process, in Hep G2 Cells (PMID 32949729)
- methylmercuric chloride affects ATP metabolic process, in Induced Pluripotent Stem Cells (PMID 32949729)
- methylmercuric chloride affects ATP metabolic process, in Neural Stem Cells (PMID 32949729)
- [methylmercuric chloride affects ATP metabolic process] which results in decreased abundance of Adenosine Triphosphate, in Hep G2 Cells (PMID 32949729)
- [methylmercuric chloride affects ATP metabolic process] which results in decreased abundance of Adenosine Triphosphate, in Induced Pluripotent Stem Cells (PMID 32949729)
- [methylmercuric chloride affects ATP metabolic process] which results in decreased abundance of Adenosine Triphosphate, in Neural Stem Cells (PMID 32949729)
- methylmercuric chloride results in decreased cell-abiotic substrate adhesion, in Embryonic Stem Cells (PMID 34328791)
- [Copper Sulfate co-treated with manganese chloride co-treated with Zinc Sulfate co-treated with lead acetate co-treated with Cadmium Chloride co-treated with methylmercuric chloride co-treated with nickel chloride co-treated with Zinc Sulfate] results in increased cell death, in Liver, Cell Line (PMID 26865462)
- [Docosahexaenoic Acids co-treated with methylmercuric chloride] results in increased cell death, in Neurons, Cell Line, Tumor (PMID 30769081)
- [lead acetate co-treated with methylmercuric chloride co-treated with nickel chloride] results in increased cell death, in Liver, Cell Line (PMID 26865462)
- [methylmercuric chloride co-treated with Cadmium Chloride co-treated with lead acetate co-treated with nickel chloride] results in increased cell death, in Liver, Cell Line (PMID 26865462)
- [methylmercuric chloride co-treated with Cadmium Chloride co-treated with lead acetate] results in increased cell death, in Liver, Cell Line (PMID 26865462)
- methylmercuric chloride results in increased cell death, in Liver, Cell Line (PMID 26865462)
- methylmercuric chloride results in increased cell death, in Stem Cells, Motor Neurons, Cells, Cultured (PMID 32991939)
- [Potassium Dichromate co-treated with methylmercuric chloride co-treated with Cadmium Chloride co-treated with lead acetate co-treated with Zinc Sulfate co-treated with Copper Sulfate co-treated with manganese chloride] results in increased cell death, in Liver, Cell Line (PMID 26865462)
- [Potassium Dichromate co-treated with methylmercuric chloride co-treated with Cadmium Chloride co-treated with nickel chloride co-treated with lead acetate co-treated with Copper Sulfate co-treated with manganese chloride] results in increased cell death, in Liver, Cell Line (PMID 26865462)
- [Potassium Dichromate co-treated with methylmercuric chloride co-treated with Cadmium Chloride co-treated with nickel chloride co-treated with lead acetate co-treated with Copper Sulfate] results in increased cell death, in Liver, Cell Line (PMID 26865462)
- [Potassium Dichromate co-treated with methylmercuric chloride co-treated with Cadmium Chloride co-treated with nickel chloride co-treated with lead acetate co-treated with manganese chloride] results in increased cell death, in Liver, Cell Line (PMID 26865462)
- [Potassium Dichromate co-treated with methylmercuric chloride co-treated with Cadmium Chloride co-treated with nickel chloride co-treated with lead acetate co-treated with Zinc Sulfate co-treated with Copper Sulfate co-treated with manganese chloride] results in increased cell death, in Liver, Cell Line (PMID 26865462)
- [Potassium Dichromate co-treated with methylmercuric chloride co-treated with Cadmium Chloride co-treated with nickel chloride co-treated with lead acetate co-treated with Zinc Sulfate co-treated with Copper Sulfate] results in increased cell death, in Liver, Cell Line (PMID 26865462)
- [Potassium Dichromate co-treated with methylmercuric chloride co-treated with Cadmium Chloride co-treated with nickel chloride co-treated with lead acetate co-treated with Zinc Sulfate co-treated with manganese chloride] results in increased cell death, in Liver, Cell Line (PMID 26865462)
- [Potassium Dichromate co-treated with methylmercuric chloride co-treated with Cadmium Chloride co-treated with nickel chloride co-treated with lead acetate co-treated with Zinc Sulfate] results in increased cell death, in Liver, Cell Line (PMID 26865462)
- [Potassium Dichromate co-treated with methylmercuric chloride co-treated with Cadmium Chloride co-treated with nickel chloride co-treated with lead acetate] results in increased cell death, in Liver, Cell Line (PMID 26865462)
- [Potassium Dichromate co-treated with methylmercuric chloride co-treated with Cadmium Chloride co-treated with nickel chloride co-treated with Zinc Sulfate co-treated with Copper Sulfate co-treated with manganese chloride] results in increased cell death, in Liver, Cell Line (PMID 26865462)
- [Potassium Dichromate co-treated with methylmercuric chloride co-treated with nickel chloride co-treated with lead acetate co-treated with Zinc Sulfate co-treated with Copper Sulfate co-treated with manganese chloride] results in increased cell death, in Liver, Cell Line (PMID 26865462)
- 1-naphthylacetylspermine affects the reaction [methylmercuric chloride affects cellular calcium ion homeostasis], in Stem Cells, Motor Neurons, Cells, Cultured (PMID 32991939)
- 6-Cyano-7-nitroquinoxaline-2,3-dione inhibits the reaction [methylmercuric chloride affects cellular calcium ion homeostasis], in Stem Cells, Motor Neurons, Cells, Cultured (PMID 32991939)
- methylmercuric chloride affects cellular calcium ion homeostasis, in Stem Cells, Motor Neurons, Cells, Cultured (PMID 32991939)
- HOXB13 protein affects the reaction [methylmercuric chloride results in decreased cellular metabolic process], in HEK293 Cells (PMID 31878059)
- LTBR protein affects the reaction [methylmercuric chloride results in decreased cellular metabolic process], in HEK293 Cells (PMID 31878059)
- methylmercuric chloride results in decreased cellular metabolic process, in Dopaminergic Neurons, Cell Line, Transformed (PMID 32870474)
- methylmercuric chloride results in decreased cellular metabolic process, in Stem Cells, Motor Neurons, Cells, Cultured (PMID 32991939)
- methylmercuric chloride results in decreased cellular metabolic process, in Embryonic Stem Cells (PMID 34328791)
- methylmercuric chloride results in decreased cellular metabolic process, in HEK293 Cells (PMID 31878059)
- OSM protein affects the reaction [methylmercuric chloride results in decreased cellular metabolic process], in HEK293 Cells (PMID 31878059)
- TNFRSF10C protein affects the reaction [methylmercuric chloride results in decreased cellular metabolic process], in HEK293 Cells (PMID 31878059)
- WP9QY peptide affects the reaction [methylmercuric chloride results in decreased cellular metabolic process], in HEK293 Cells (PMID 31878059)
- WP9QY peptide affects the reaction [TNFRSF10C protein affects the reaction [methylmercuric chloride results in decreased cellular metabolic process]], in HEK293 Cells (PMID 31878059)
- methylmercuric chloride affects cellular respiration, in Neurons, Induced Pluripotent Stem Cells, Cells, Cultured (PMID 33831500)
- Azacitidine inhibits the reaction [methylmercuric chloride results in increased DNA methylation on cytosine], in Embryo, Mammalian, Mesencephalon, Neurons, Cell Line, Transformed (PMID 33454822)
- methylmercuric chloride results in increased DNA methylation on cytosine, in Embryo, Mammalian, Mesencephalon, Neurons, Cell Line, Transformed (PMID 33454822)
- [methylmercuric chloride affects mitotic cell cycle process] which results in decreased G2/M transition of mitotic cell cycle, in Induced Pluripotent Stem Cells, Cell Line (PMID 34089799)
- methylmercuric chloride affects glutathione biosynthetic process, in Astrocytes, Cell Line, Tumor (PMID 27180086)
- methylmercuric chloride affects glycolytic process, in Neurons, Induced Pluripotent Stem Cells, Cells, Cultured (PMID 33831500)
- methylmercuric chloride results in decreased histone H3 acetylation, in Embryo, Mammalian, Mesencephalon, Neurons, Cell Line, Transformed (PMID 33454822)
- [methylmercuric chloride results in decreased histone H3 acetylation] which results in decreased expression of SYP mRNA, in Brain, Mesencephalon, Cell Line (PMID 39187442)
- methylmercuric chloride affects the reaction [[[Doxycycline co-treated with Bucladesine co-treated with GDNF protein] affects histone H3-K14 acetylation] which binds to NR4A1 promoter], in Fetus, Brain, Neurons, Cell Line (PMID 36565944)
- methylmercuric chloride results in decreased histone H3-K14 acetylation, in Embryo, Mammalian, Mesencephalon, Neurons, Cell Line, Transformed (PMID 33454822)
- methylmercuric chloride affects the reaction [[[Doxycycline co-treated with Bucladesine co-treated with GDNF protein] affects histone H3-K27 trimethylation] which binds to NR4A1 promoter], in Fetus, Brain, Neurons, Cell Line (PMID 36565944)
- methylmercuric chloride results in increased histone H3-K27 trimethylation, in Embryo, Mammalian, Mesencephalon, Neurons, Cell Line, Transformed (PMID 33454822)
- [methylmercuric chloride results in increased histone H3-K27 trimethylation] which results in decreased expression of DLG4 mRNA, in Brain, Mesencephalon, Cell Line (PMID 39187442)
- [methylmercuric chloride results in increased histone H3-K27 trimethylation] which results in decreased expression of SYP mRNA, in Brain, Mesencephalon, Cell Line (PMID 39187442)
- methylmercuric chloride affects the reaction [[[Doxycycline co-treated with Bucladesine co-treated with GDNF protein] affects histone H3-K9 acetylation] which binds to NR4A1 promoter], in Fetus, Brain, Neurons, Cell Line (PMID 36565944)
- methylmercuric chloride affects learning, in Neural Stem Cells, Cell Line (PMID 23903816)
- methylmercuric chloride affects memory, in Neural Stem Cells, Cell Line (PMID 23903816)
- methylmercuric chloride affects mitotic cell cycle process, in Induced Pluripotent Stem Cells, Cell Line (PMID 34089799)
- [methylmercuric chloride affects mitotic cell cycle process] which affects mitotic S phase, in Induced Pluripotent Stem Cells, Cell Line (PMID 34089799)
- methylmercuric chloride results in increased negative regulation of cell growth, in Cell Line, Tumor, Neurons (PMID 37210002)
- methylmercuric chloride affects negative regulation of cell population proliferation, in Umbilical Cord, Neural Stem Cells, Cells, Cultured (PMID 23872426)
- methylmercuric chloride results in increased negative regulation of cell population proliferation, in Trophoblasts, Cell Line (PMID 29581082)
- methylmercuric chloride results in increased negative regulation of cell population proliferation, in Hep G2 Cells (PMID 32949729)
- methylmercuric chloride results in increased negative regulation of cell population proliferation, in Induced Pluripotent Stem Cells (PMID 32949729)
- methylmercuric chloride results in increased negative regulation of cell population proliferation, in Neural Stem Cells (PMID 32949729)
- methylmercuric chloride results in increased negative regulation of cell population proliferation, in Cell Line, Tumor, Neurons (PMID 37210002)
- methylmercuric chloride results in increased negative regulation of neuronal action potential, in Brain, Mesencephalon, Cell Line (PMID 39187442)
- methylmercuric chloride inhibits the reaction [[Doxycycline co-treated with Bucladesine co-treated with GDNF protein] results in increased neuronal action potential propagation], in Fetus, Brain, Neurons, Cell Line (PMID 36565944)
- [SOD1 protein mutant form results in increased susceptibility to methylmercuric chloride] which affects neuronal signal transduction, in Brain Stem, Hypoglossal Nerve, Motor Neurons (PMID 38065418)
- methylmercuric chloride affects neuronal stem cell division, in Induced Pluripotent Stem Cells, Cell Line (PMID 34089799)
- methylmercuric chloride results in decreased neuron differentiation, in Induced Pluripotent Stem Cells, Cells, Cultured (PMID 33831500)
- methylmercuric chloride results in decreased neuron projection, in Cell Line, Tumor, Neurons (PMID 37210002)
- Azacitidine inhibits the reaction [methylmercuric chloride results in decreased neuron projection development], in Embryo, Mammalian, Mesencephalon, Neurons, Cell Line, Transformed (PMID 33454822)
- methylmercuric chloride inhibits the reaction [[Doxycycline co-treated with Bucladesine co-treated with GDNF protein] results in increased neuron projection development], in Fetus, Brain, Neurons, Cell Line (PMID 36565944)
- methylmercuric chloride results in decreased neuron projection development, in Embryo, Mammalian, Mesencephalon, Neurons, Cell Line, Transformed (PMID 33454822)
- trichostatin A inhibits the reaction [methylmercuric chloride results in decreased neuron projection development], in Embryo, Mammalian, Mesencephalon, Neurons, Cell Line, Transformed (PMID 33454822)
- tubastatin A inhibits the reaction [methylmercuric chloride results in decreased neuron projection development], in Embryo, Mammalian, Mesencephalon, Neurons, Cell Line, Transformed (PMID 33454822)
- methylmercuric chloride affects nuclear fragmentation involved in apoptotic nuclear change, in T-Lymphocytes, Cells, Cultured (PMID 9144456)
- methylmercuric chloride affects positive regulation of apoptotic DNA fragmentation, in T-Lymphocytes, Cells, Cultured (PMID 9144456)
- methylmercuric chloride affects positive regulation of apoptotic process, in T-Lymphocytes, Cells, Cultured (PMID 9144456)
- methylmercuric chloride affects positive regulation of cell death, in Central Nervous System, Cell Line (PMID 23203475)
- methylmercuric chloride affects positive regulation of cell death, in Umbilical Cord, Neural Stem Cells, Cells, Cultured (PMID 23872426)
- methylmercuric chloride affects positive regulation of cell death, in Hep G2 Cells (PMID 24816296)
- methylmercuric chloride results in increased positive regulation of cell death, in Embryo, Mammalian, Neural Stem Cells, Cell Line (PMID 25841707)
- methylmercuric chloride results in increased positive regulation of cell death, in Induced Pluripotent Stem Cells, Neurons, Cells, Cultured (PMID 25841707)
- methylmercuric chloride results in increased positive regulation of cell death, in Neural Stem Cells, Cells, Cultured (PMID 28001369)
- methylmercuric chloride results in increased positive regulation of cell death, in Trophoblasts, Cell Line (PMID 29581082)
- methylmercuric chloride affects positive regulation of cell migration, in Trophoblasts, Cell Line (PMID 29581082)
- methylmercuric chloride results in increased prostaglandin secretion, in Brain, Microvessels, Endothelial Cells, Cells, Cultured (PMID 28958600)
- methylmercuric chloride results in increased prostaglandin secretion, in Brain, Microvessels, Pericytes, Cells, Cultured (PMID 28958600)
- methylmercuric chloride affects reactive oxygen species metabolic process, in Embryonic Stem Cells (PMID 34328791)
- [methylmercuric chloride affects reactive oxygen species metabolic process] which results in increased abundance of Reactive Oxygen Species, in Embryonic Stem Cells (PMID 34328791)
- methylmercuric chloride affects regulation of axon guidance, in Neural Stem Cells, Cell Line (PMID 23903816)
- 4-((3-bromophenyl)amino)-6,7-dimethoxyquinazoline inhibits the reaction [methylmercuric chloride results in increased regulation of MAPK cascade], in Brain, Microvessels, Endothelial Cells, Cells, Cultured (PMID 28958600)
- methylmercuric chloride results in increased regulation of MAPK cascade, in Brain, Microvessels, Endothelial Cells, Cells, Cultured (PMID 28958600)
- methylmercuric chloride affects regulation of signal transduction, in Neural Stem Cells, Cell Line (PMID 23903816)
- methylmercuric chloride affects response to toxic substance, in Embryonic Stem Cells, Cell Line (PMID 23179753)
- methylmercuric chloride affects response to toxic substance, in Umbilical Cord, Neural Stem Cells, Cells, Cultured (PMID 23872426)
